Organism: Escherichia coli (strain K12 / DH10B)

Member: L-fucose mutarotase, gene fucU (ECDH10B_2973), UniProt B1XDL3, EC 5.1.3.29
  alpha-L-fucose = beta-L-fucose [RHEA:25580]
  Location: Cytoplasm
  Function: Involved in the anomeric conversion of L-fucose.
  Evidence for the pathway: by sequence model

Pathway: L-fucose metabolism (carbohydrate metabolism) in Escherichia coli (strain K12 / DH10B).
